Relations of Homo sapiens (R)-dihydrolipoamide in HumanCyc, through Pathway Commons
These relations were computed from reaction records, so a cited paper may support only one of the underlying steps.

(R)-dihydrolipoamide is used to produce S(6)-acetyldihydrolipoamide; coenzyme A(4-).
(R)-dihydrolipoamide reacts with acetyl-CoA(4-).